Pathway figure: Combinatorial approach to suppression of cancer growth that employs 4-HPR and tamoxifen
Paper: Tamoxifen regulation of sphingolipid metabolism—therapeutic implications. Samy A F Morad, et al. Biochim Biophys Acta. ;1851(9):1134-1145. PMC4516673, F6

Caption: A combinatorial approach to suppression of cancer growth that employs 4-HPR and tamoxifen. Using prostate cancer cells (PC-3) as an example, 4-HPR activates SPT. This step forms sphinganine that is used for synthesis of ceramides, a process resulting in ceramide production. The addition of tamoxifen blocks cellular conversion of ceramide to GC, resulting in ceramide buildup (up arrows) with concurrent magnification of ceramide cancer suppressor effects. Tamoxifen also inhibits AC, a vital enzymatic junction. This inhibition leads to diminished levels of sphingosine that in turn limit production of mitogenic S1P. Not depicted here: the de novo pathway intermediates of ceramide biosynthesis and the impact of 4-HPR on dihydroceramide desaturase. SPT, serine palmitoyltransferase; GC, glucosylceramide; AC, acid ceramidase; P-gp, P-glycoprotein; S1P, sphingosine 1-phosphate.
